L-leucine biosynthesis in Bacillus anthracis (strain A0248)

Class: Amino-acid biosynthesis

Sub-pathway: L-leucine from 3-methyl-2-oxobutanoate
Step 1 of 4: 2-isopropylmalate synthase, gene leuA (BAA_1487), UniProt C3P4Z6, EC 2.3.3.13
  3-methyl-2-oxobutanoate + acetyl-CoA + H2O = (2S)-2-isopropylmalate + CoA + H(+) [RHEA:21524]
  Cofactors: Mn(2+)
  Location: Cytoplasm
  Function: Catalyzes the condensation of the acetyl group of acetyl-CoA with 3-methyl-2-oxobutanoate (2-ketoisovalerate) to form 3-carboxy-3-hydroxy-4-methylpentanoate (2-isopropylmalate).
  Evidence for the pathway: by sequence model
Step 2 of 4: 3-isopropylmalate dehydratase large subunit, gene leuC (BAA_1489), UniProt C3P4Z8, EC 4.2.1.33
  (2R,3S)-3-isopropylmalate = (2S)-2-isopropylmalate [RHEA:32287]
  Cofactors: [4Fe-4S] cluster
  Evidence for the pathway: by sequence model
Step 2 of 4: 3-isopropylmalate dehydratase small subunit, gene leuD (BAA_1490), UniProt C3P4Z9, EC 4.2.1.33
  (2R,3S)-3-isopropylmalate = (2S)-2-isopropylmalate [RHEA:32287]
  Function: Catalyzes the isomerization between 2-isopropylmalate and 3-isopropylmalate, via the formation of 2-isopropylmaleate.
  Evidence for the pathway: by sequence model
